MNXR203808: reaction in the MetaNetX namespace

Reaction: CO2 + L-valine + NH4(+) = 2 H(+) + N-carbamoyl-L-valine + H2O
Mass and charge balanced.
Compounds:
- CO2 (MNXM13; chebi:16526), CO2, charge 0, SMILES O=C=O
- L-valine (MNXM199; chebi:57762), C5H11NO2, charge 0, SMILES CC(C)[C@H]([NH3+])C(=O)[O-]
- NH4(+) (MNXM729302; chebi:28938), H4N, charge 1, SMILES [H][N+]([H])([H])[H]
- H(+) (MNXM1; mnx:PROTON), H, charge 1, SMILES [H+]
- N-carbamoyl-L-valine (MNXM63700; chebi:233497), C6H11N2O3, charge -1, SMILES CC(C)[C@H](NC(N)=O)C(=O)[O-]
- H2O (WATER; mnx:WATER), H2O, charge 0, SMILES [H]O[H]

The same reaction in each source database:
- Rhea 83915: N-carbamoyl-L-valine + H2O + 2 H(+) = L-valine + NH4(+) + CO2
